Organism: Plasmodium falciparum 3D7
Source: Malaria Parasite Metabolic Pathways (MPMP)

Proteins in the map:
- PF3D7_0824600: Fe-S cluster assembly protein DRE2, putative

Pathway name: Plasmodium Iron-Sulfur [Fe-S] cluster assembly protein Dre2 MAL8P1.31

Category: Biochemistry > Cofactors & Other Substances
